Proteasomal Pup-dependent pathway in Corynebacterium jeikeium (strain K411)

Class: Protein degradation

Member: Pup--protein ligase, gene pafA (jk0945), UniProt Q4JVP8, EC 6.3.1.19
  ATP + [prokaryotic ubiquitin-like protein]-L-glutamate + [protein]-L-lysine = ADP + phosphate + N(6)-([prokaryotic ubiquitin-like protein]-gamma-L-glutamyl)-[protein]-L-lysine.
  Function: Catalyzes the covalent attachment of the prokaryotic ubiquitin-like protein modifier Pup to the proteasomal substrate proteins, thereby targeting them for proteasomal degradation. This tagging system is termed pupylation. The ligation reaction involves the side-chain carboxylate of the C-terminal glutamate of Pup and the side-chain amino group of a substrate lysine.
  Evidence for the pathway: by sequence model
Member: Prokaryotic ubiquitin-like protein Pup, gene pup (jk0946), UniProt Q4JVP7
  Function: Protein modifier that is covalently attached to lysine residues of substrate proteins, thereby targeting them for proteasomal degradation. The tagging system is termed pupylation.
  Evidence for the pathway: by sequence model
